MNXR199746: reaction in the MetaNetX namespace

Reaction: CO2 (MNXM13) + a holo acp domain within [CurM polyketide synthase] (MNXM1562835) + H(+) (MNXM1) + sulfate (MNXM58) + curacin A (MNXM736902) = sulfated curacin intermediate-[CurM polyketide synthase] (MNXM1562688) + H2O (WATER)
Mass and charge balanced.
Compounds:
- CO2 (MNXM13; chebi:16526), CO2, charge 0, SMILES O=C=O
- a holo acp domain within [CurM polyketide synthase] (MNXM1562835; metacycM:CurM-ACP-Domain), C14H25N3O8PS*2, charge -1, SMILES [*]N[C@@H](COP(=O)([O-])OCC(C)(C)[C@@H](O)C(=O)NCCC(=O)NCCS)C([*])=O
- H(+) (MNXM1; mnx:PROTON), H, charge 1, SMILES [H+]
- sulfate (MNXM58; chebi:16189), O4S, charge -2, SMILES O=S(=O)([O-])[O-]
- curacin A (MNXM736902; metacycM:CPD-10376), C23H35NOS, charge 0, SMILES C=CC[C@H](CC/C(C)=C/C=C/CC/C=C\[C@@H]1CSC([C@@H]2C[C@@H]2C)=N1)OC
- sulfated curacin intermediate-[CurM polyketide synthase] (MNXM1562688; metacycM:Acyl-SO4-CurM), C38H59N4O14PS3*2, charge -2, SMILES [*]N[C@@H](COP(=O)([O-])OCC(C)(C)[C@@H](O)C(=O)NCCC(=O)NCCSC(=O)CC(CC(CC/C(C)=C/C=C/CC/C=C\[C@@H]1CSC([C@@H]2C[C@@H]2C)=N1)OC)OS(=O)(=O)[O-])C([*])=O
- H2O (WATER; mnx:WATER), H2O, charge 0, SMILES [H]O[H]

The same reaction in each source database:
- MetaCyc RXN-23054: sulfated curacin intermediate-[CurM polyketide synthase] + H2O => curacin A + a holo acp domain within [CurM polyketide synthase] + CO2 + sulfate + H+
